Organism: not recorded

## Reactions catalysed
Phytyl diphosphate + chlorophyllide a  => Chlorophyll a + Pyrophosphate
chlorophyllide a  + all-trans-geranyl-geranyl diphosphate => geranylgeranyl-chlorophyll a + Pyrophosphate

Enzyme or complex: Chlorophyll synthase (Solyc09g014760.2) (Solyc09g014760.2, UniProt K4CRV2)